Organism: Homo sapiens
Category: Metabolite Pathway / Drug Action

Description:
Benazepril, brand name Lotensin, belongs to the class of drugs known as angiotensin-converting enzyme (ACE) inhibitors and is used primarily to lower high blood pressure (hypertension). This drug can also be used in the treatment of congestive heart failure and type II diabetes. Benazepril is a prodrug which, following oral administration, undergoes biotransformation in vivo into its active form benazeprilat via cleavage of its ester group by the liver. Angiotensin-converting enzyme (ACE) is a component of the body's renin–angiotensin–aldosterone system (RAAS) and cleaves inactive angiotensin I into the active vasoconstrictor angiotensin II. ACE (or kininase II) also degrades the potent vasodilator bradykinin. Consequently, ACE inhibitors decrease angiotensin II concentrations and increase bradykinin concentrations resulting in blood vessel dilation and thereby lowering blood pressure.

Proteins:
Angiotensinogen (AGT, P01019); Angiotensin-converting enzyme (ACE, P12821); Renin (REN, P00797)

Metabolites:
Angiotensin I; Angiotensin II; Captopril

Reactions:
1. Transport: Angiotensin-converting enzyme (ACE) => Angiotensin-converting enzyme (ACE)
2. Transport: Angiotensinogen (AGT) => Angiotensinogen (AGT)
3. Angiotensinogen (AGT) => Unknown + Angiotensin I; catalysed by Renin (REN); EC 3.4.23.15
4. Angiotensin I => Angiotensin II; catalysed by Angiotensin-converting enzyme (ACE)
5. Transport: Renin (REN) => Renin (REN)

Regulation:
Inhibition (-): Angiotensin-converting enzyme (ACE); Captopril; Captopril inhibition of ACE

Linked pathways:
Captopril inhibition of ACE

References:
PMID 3063499, PMID 1649623, PMID 10769174, PMID 10969042, PMID 6324167, PMID 3530608, PMID 6391881, PMID 6089875, PMID 2924688, PMID 1692023, PMID 29190205, PMID 23886814, PMID 24459521, PMID 19427492, PMID 169

Pathway: Captopril Action Pathway (SMP0000146, PW000224)